Caption: Molecular Mechanisms of Vitamin C. This infographic integrates the main molecular and biochemical roles of Vitamin C (ascorbate, Asc) within mammalian cells. The illustration depicts: Cellular Uptake: Vitamin C enters the cell in its reduced form (Asc) through sodium-dependent vitamin C transporters (SVCT1/2) and in its oxidized form (dehydroascorbate, DHA) through glucose transporters (GLUTs). Redox Cycling: Inside the cell, Asc and DHA interconvert, maintaining the redox balance essential for cellular metabolism. Antioxidant Function: Asc scavenges reactive oxygen species (ROS) through non-enzymatic antioxidation, protecting cells from oxidative stress and supporting immune and stress responses. Enzymatic Cofactor Role: Ascorbate acts as a cofactor for 2-oxoglutarate-dependent dioxygenases (2OGDDs), enzymes that regulate collagen biosynthesis, HIF-1α degradation, and epigenetic modifications. Biosynthetic Pathways: Asc participates in peptide and hormone synthesis and supports the pentose phosphate pathway, promoting nucleotide production and cellular energy homeostasis. The design merges the structural, transport, and enzymatic mechanisms found in biochemical and physiological contexts, suitable for inclusion in a scientific review or didactic article
Paper: Pathophysiological Role and Therapeutic Potential of Vitamin C in Metabolic Syndrome and Type 2 Diabetes Mellitus. Christiano Argano, et al. Metabolites. 2025 Dec;15(12). PMC12734993, F2
Pathway figure: Molecular Mechanisms of Vitamin C
